Reaction: (+)-6-endo-Hydroxycamphor <=> Bornane-2,6-dione
KEGG reaction R13094

## Equation
(+)-6-endo-Hydroxycamphor <=> Bornane-2,6-dione

## Compounds
Bornane-2,6-dione (C20320, C10H14O2)
(+)-6-endo-Hydroxycamphor (C20323, C10H16O2)

## Substrate-product pairs
Bornane-2,6-dione / (+)-6-endo-Hydroxycamphor (RC00127)

## Pathways
Pinene, camphor and geraniol degradation (map00907)

## Comment
enzyme not yet characterized
